Rpl37a: innate immunity interactions
Curated in InnateDB. Organism: Mus musculus.

Eed physically associates with Rpl37a (physical association). coimmunoprecipitation, stem cell, embryo, PMID 24457600